Curated chemical-gene interactions, Comparative Toxicogenomics Database
Organism: Oryctolagus cuniculus

Interactions in context:
- HRH2 protein promotes the reaction [[Histamine results in increased abundance of the compound] which results in decreased expression of NPPA protein] (PMID 12714356)
- [Naphazoline affects the activity of NISCH protein] which results in decreased abundance of the compound (PMID 12037379)
- [8-Bromo Cyclic Adenosine Monophosphate results in increased abundance of the compound] which results in decreased expression of NPPA protein (PMID 12714356)
- adenosine-3',5'-cyclic phosphorothioate inhibits the reaction [[Histamine results in increased abundance of the compound] which results in decreased expression of NPPA protein] (PMID 18977371)
- Cimetidine inhibits the reaction [[Histamine results in increased abundance of the compound] which results in decreased expression of NPPA protein] (PMID 18977371)
- [Histamine results in increased abundance of the compound] which results in decreased expression of NPPA protein (PMID 12714356)
- KT 5720 inhibits the reaction [[8-Bromo Cyclic Adenosine Monophosphate results in increased abundance of the compound] which results in decreased expression of NPPA protein] (PMID 18977371)
- Staurosporine inhibits the reaction [[Histamine results in increased abundance of the compound] which results in decreased expression of NPPA protein] (PMID 18977371)
- VIP protein results in increased abundance of the compound (PMID 2859561)

Compound: Cyclic AMP (MeSH D000242)
